D12Des (Acyl-CoA Delta12-desaturase, B7SB91), Acheta domesticus
============================================================

Lipid metabolism enzyme curated in SwissLipids (SLP:000000456). Curated reactions: 2.

1. 2 [Fe(II)-cytochrome b5] + 2 H(+) + hexadecanoyl-CoA + O2 => (9Z)-hexadecenoyl-CoA + 2 [Fe(III)-cytochrome b5] + 2 H2O (RHEA:36932)
2. 2 [Fe(II)-cytochrome b5] + O2 + 2 H(+) + (9Z)-octadecenoyl-CoA => 2 H2O + (9Z,12Z)-octadecadienoyl-CoA + 2 [Fe(III)-cytochrome b5] (RHEA:25857)